# serpin peptidase inhibitor, clade H, member 1
KEGG ortholog K09501
Symbol: SERPINH1, HSP47

## Diseases
- Osteogenesis imperfecta (H00506)

## Functional classification
- KEGG Orthology (KO) > Brite Hierarchies > Protein families: metabolism > Peptidases and inhibitors
- KEGG Orthology (KO) > Brite Hierarchies > Protein families: genetic information processing > Chaperones and folding catalysts
- KEGG Orthology (KO) > Brite Hierarchies > Protein families: genetic information processing > Membrane trafficking
- Peptidases and inhibitors > Peptidase inhibitors > Family I4: serpin family
- Chaperones and folding catalysts > Heat shock proteins > HSP47
- Membrane trafficking > Endoplasmic reticulum (ER) - Golgi transport > Forward pathways > ER-Golgi intermediate compartment (ERGIC) proteins

## Genes in model organisms
- Homo sapiens (human): SERPINH1
- Mus musculus (house mouse): Serpinh1
- Rattus norvegicus (rat): Serpinh1

## Cross-references
- GO: 0004867

## References
- Widmer C et al. Molecular basis for the action of the collagen-specific chaperone Hsp47/SERPINH1 and its structure-specific client recognition. Proc Natl Acad Sci U S A 109:13243-7 (2012) doi:10.1073/pnas.1208072109
- Clarke EP and Sanwal BD. Cloning of a human collagen-binding protein, and its homology with rat gp46, chick hsp47 and mouse J6 proteins. Biochim Biophys Acta 1129:246-8 (1992) PMID:1309665
